Pathway figure: FSH signaling
Paper: Discovery and Development of Small Molecule Allosteric Modulators of Glycoprotein Hormone Receptors. Selvaraj G. Nataraja, et al. Front Endocrinol (Lausanne). 2015;6:142. PMC4568768, F1
Possible Homo sapiens genes, matched automatically to the figure's text: FSHR, AA2, PDK1
Possible Mus musculus genes, matched automatically to the figure's text: Fshr, Pdk1, ras, Mapk3

Caption: FSH signaling. Activation of FSHR by FSH leads to increase in intracellular cAMP through Gs-adenylate cyclase. Increased cAMP leads to PKA activation, which regulate expression of several genes through phosphorylation of transcription factors like CREBP. FSH also causes increase in Ca2+ by depolarization of Ca channels. Increased Ca2+ can upregulate calmodulin kinase leading to modulation of downstream effectors. In addition to cAMP, FSH has also been shown to modulate PLA, Erk, p38 MAPK, and PI3Kinase pathways. Activated FSHR is phosphorylated by BARK, which in turn recruits β-arrestin to the receptor and lead to down regulation of FSHR, in addition, β-arrestin independently can activate Erk pathway.
